Participants:
- L-idonate (inside): CHEBI:17796; formula C6H11O7, charge -1; SMILES O=C([O-])[C@H](O)[C@@H](O)[C@H](O)[C@@H](O)CO
- H(+) [hydron] (inside): CHEBI:15378; formula H, charge 1; SMILES [H+]
- L-idonate (outside): CHEBI:17796; formula C6H11O7, charge -1; SMILES O=C([O-])[C@H](O)[C@@H](O)[C@H](O)[C@@H](O)CO
- H(+) [hydron] (outside): CHEBI:15378; formula H, charge 1; SMILES [H+]
Reaction SMILES (left to right): O=C([O-])[C@H](O)[C@@H](O)[C@H](O)[C@@H](O)CO.[H+]>>O=C([O-])[C@H](O)[C@@H](O)[C@H](O)[C@@H](O)CO.[H+]
Status: approved, transport across a membrane, chemically balanced.

Enzymes curated in Swiss-Prot (1 proteins, 1 organisms):
- Escherichia coli (strain K12): idnT, Gnt-II system L-idonate transporter (P39344; curator inference; PMID:9658018)

Literature: PMID:9658018

These participants make up RHEA:29571: L-idonate(in) + H(+)(in) = L-idonate(out) + H(+)(out)
Cross-references: EcoCyc TRANS-RXN-181A; MetaCyc TRANS-RXN-181A
